Pathway figure: Wnt pathway and its interactions with other pathways in bone
Paper: Wnt and the Wnt signaling pathway in bone development and disease. Yiping Wang, et al. Front Biosci (Landmark Ed). ;19:379-407. PMC4000238, F1
Text mining of the figure suggests these Homo sapiens genes: PTH, PTH1R, ROR2, ROR1, APC, JUN, RUNX2

Caption: The Wnt pathway and its interactions with other pathways in bone. (a)Wnt signaling and the TGF-β/BMP-Smad pathway influence each other during bone development. The Wnt pathway participates in R-Smad degradation and so does the Bmp pathway in β-catenin degradation. (b. c)The Wnt canonical pathway: Wnt proteins, following their binding to a frizzled receptor and a Lrp co-receptor (most likely LRP6), activate the canonical Wnt signaling pathway. These receptors transduce a signal to several intracellular proteins that include Dishevelled (Dsh), glycogen synthase kinase-3β(GSK-3), Axin, Adenomatous Polyposis Coli(APC), and the transcriptional regulator, β-catenin. This results in the translocation to nucleus of β-catenin, β-catenin’s association with members of the Lef1/Tcf family of nuclear proteins, and activation of a specific program of gene expression. (d) Wnt interacts with PTH1R, decreases wnt antagonists, Sost, WIF1 and Dkk expression, and sustains β-catenin stabilization. (e, f) The Wnt noncanonical pathway. The Ca2+pathway and PCP pathway affect osteoblastogenesis and osteoclastogenesis.
